Organism: Homo sapiens
Source: CORUM
Cell line: CWR22R cells; HEK293 cells
Purification: two hybrid; coimmunoprecipitation
Reference: PMID 14966297

Subunits (2):
- AR (androgen receptor): Androgen receptor
- RAD9A (RAD9 checkpoint clamp component A): Cell cycle checkpoint control protein RAD9A

Complex: AR-RAD9A complex
The checkpoint protein Rad9 acts as a corepressor to suppress androgen receptor (AR) transactivation. The AR interacts with the C-terminus of Rad9 via its ligand binding domain.
Functions: nucleus; response to testosterone; negative regulation of DNA-templated transcription; cellular response to steroid hormone stimulus
Drugs: Using luciferase gene reporter gene experiments, it was shown that (the non-FDA approved drug) dihydrotestosterone (DHT) increases the formation and inhibits the transactivation activity of the AR-RAD9A complex (PMID: 14966297).
